MNXR193130: reaction in the MetaNetX namespace

Reaction: NADH + H(+) + 4-aminobutanal + cadaverine = N-(4-aminobutyl)-cadaverine + NAD(+) + H2O
Mass and charge balanced.

The same reaction in each source database:
- MetaCyc RXN-21437: 4-aminobutanal + cadaverine + NADH + H+ => N-(4-aminobutyl)-cadaverine + H2O + NAD+
